MNXR175684: sulfide:quinone oxidoreductase

Reaction: sulfur (MNXM1107418) + an electron-transfer quinol (MNXM162252) = hydrogen sulfide (MNXM1366460) + H(+) (MNXM1) + an electron-transfer quinone (MNXM2824)
Mass and charge balanced.
Compounds:
- sulfur (MNXM1107418; chebi:26833), S, charge 0, SMILES S
- an electron-transfer quinol (MNXM162252; metacycM:ETR-Quinols), C6H2O2*4, charge 0, SMILES [*]C1=C([*])C(O)=C([*])C([*])=C1O
- hydrogen sulfide (MNXM1366460; chebi:29919), HS, charge -1, SMILES [H][S-]
- H(+) (MNXM1; mnx:PROTON), H, charge 1, SMILES [H+]
- an electron-transfer quinone (MNXM2824; metacycM:ETR-Quinones), C6O2*4, charge 0, SMILES [*]C1=C([*])C(=O)C([*])=C([*])C1=O
EC numbers: 1.8.5.4 (bacterial sulfide:quinone reductase)

The same reaction in each source database:
- ModelSEED rxn20673 (sulfide:quinone oxidoreductase; R17-RXN.c; sulfide:quinone reductase): H2S + ETR-Quinones = ETR-Quinols + Intracellular-Sulfur
- ModelSEED rxn20674 (sulfide:quinone oxidoreductase; R17-RXN.p; sulfide:quinone reductase): H2S + ETR-Quinones = ETR-Quinols + Intracellular-Sulfur
